Caption: cAMP mediated intracellular signaling of A2 AdoR. A2A and A2B AdoR activate adenylyl cyclase and elevate cAMP levels. The A2B AdoR can concomitantly activate Phospholipase C (PLC), thereby triggering elevated levels of free Calcium (Ca2+). PKC mediated activation of NF-κB related gene expression follows. cAMP can suppress AKT activation leading to reduced mTORC activity either directly or via PRAS40. Without proper mTORC activity 4E-BP1 complex will terminate translation of proteins widely necessary for activation of cells. Additionally cAMP can signal via PKA, leading to hyper phosphorylation of Salt induced kinase (SIK) 2, allowing the phosphorylated transcription factor CRTC3 to cluster with CREB and to initiate translation of IL-10. Besides, further interaction of PKA with transcription factors such as NF-κB, HIF and CREB can induce “inhibitory” gene expression. A PKA independent pathway is mediated by EPAC, an enzyme that activates RAP via GTP binding, leading to profound changes in cytoskeleton and migration of DCs. As a result inhibitory DC:Treg clusters are formed and the immunological synapse may be changed in a tolerogenic fashion.
Paper: ATP and Its Metabolite Adenosine as Regulators of Dendritic Cell Activity. Cinthia Silva-Vilches, et al. Front Immunol. 2018;9:2581. PMC6237882, F3
Pathway figure: cAMP mediated intracellular signaling of A2 AdoR
